# HisR regulon

Organism: Eubacterium eligens ATCC 27750
Source: RegPrecise 3
Regulator type: Transcription factor
Regulation mode: repressor
Size: 8 genes in 3 operons
Method: comparative genomics reconstruction; positions are relative to the first gene's start codon

Regulated operons:
Operon hisX-hisZ
  Site: TGATTTACTGTGGTAAAGTG at -44 (score 5.1)
  hisX (EUBELI_01397): Histidine ABC transporter, histidine-binding protein (TC 3.A.1)
  hisZ (EUBELI_01396): Histidine ABC transporter, ATP-binding protein
Operon hisZ-hisG-hisD-hisB-hisA
  Site: CACTTCAACGCATTAAAGCA at -47 (score 4.4)
  hisZ (EUBELI_01024): ATP phosphoribosyltransferase regulatory subunit (EC 2.4.2.17)
  hisG (EUBELI_01023): ATP phosphoribosyltransferase catalytic subunit (EC 2.4.2.17)
  hisD (EUBELI_01022): Histidinol dehydrogenase (EC 1.1.1.23)
  hisB (EUBELI_01021): Imidazoleglycerol-phosphate dehydratase (EC 4.2.1.19)
  hisA (EUBELI_01020): Phosphoribosylformimino-5-aminoimidazole carboxamide ribotide isomerase (EC 5.3.1.16)
Operon hisR
  Site: AACTTCACTGTGTTAAAATT at -68 (score 4.7)
  hisR (EUBELI_01562): Predicted histidine repressor, TrpR family

Biological process: Histidine biosynthesis
Effector: Histidine
Regulator family: TrpR
Regulator locus tag: EUBELI_01562
Regulog: HisR - Clostridia-3
